1-deoxy-D-xylulose 5-phosphate biosynthesis in Psychrobacter cryohalolentis (strain ATCC BAA-1226 / DSM 17306 / VKM B-2378 / K5)

Class: Metabolic intermediate biosynthesis

Sub-pathway: 1-deoxy-D-xylulose 5-phosphate from D-glyceraldehyde 3-phosphate and pyruvate
Step 1 of 1: 1-deoxy-D-xylulose-5-phosphate synthase, gene dxs (Pcryo_0245), UniProt Q1QE74, EC 2.2.1.7
  D-glyceraldehyde 3-phosphate + pyruvate + H(+) = 1-deoxy-D-xylulose 5-phosphate + CO2 [RHEA:12605]
  Cofactors: Mg(2+), thiamine diphosphate
  Evidence for the pathway: by sequence model
